Organism: Homo sapiens

Regulation collected from pathway and interaction resources:
1. MYC (Myc proto-oncogene protein) induces transcription of [this gene product] [ENCODE, TransmiR; PMID 17943719, 19066217, 20008931]
2. MYCN (N-myc proto-oncogene protein) induces transcription of [this gene product] [TransmiR; PMID 17943719, 19351822, 20080637]
3. AR (Androgen receptor) induces transcription of [this gene product] [TransmiR; PMID 23451058, 27501757]
4. E2F1 (Transcription factor E2F1) induces transcription of [this gene product] [TransmiR; PMID 17135249, 19066217]
5. SP1 (Transcription factor Sp1) induces transcription of [this gene product] [ENCODE, TransmiR; PMID 21806958, 26041879]
6. BMPR1A (Bone morphogenetic protein receptor type-1A) induces transcription of [this gene product] [TransmiR; PMID 24068957]
7. CCND1 (G1/S-specific cyclin-D1) induces transcription of [this gene product] [TransmiR; PMID 28090171]
8. CEBPB (CCAAT/enhancer-binding protein beta) represses transcription of [this gene product] [TransmiR; PMID 26868909]
9. E2F2 (Transcription factor E2F2) induces transcription of [this gene product] [TransmiR; PMID 17135249]
10. E2F3 (Transcription factor E2F3) induces transcription of [this gene product] [TransmiR; PMID 17135249]
11. ELK1 (ETS domain-containing protein Elk-1) induces transcription of [this gene product] [TransmiR; PMID 26472816]
12. ESR1 (Estrogen receptor) induces transcription of [this gene product] [TransmiR; PMID 19706389]
13. HES1 (Transcription factor HES-1) induces transcription of [this gene product] [TransmiR; PMID 23998804]
14. MAPK14 (Mitogen-activated protein kinase 14) regulates transcription of [this gene product] [TransmiR; PMID 22828869]
15. MAX (Protein max) represses transcription of [this gene product] [ENCODE, TransmiR; PMID 21806958]
16. MNT (Max-binding protein MNT) represses transcription of [this gene product] [TransmiR; PMID 21806958]
17. MXI1 (Max-interacting protein 1) represses transcription of [this gene product] [ENCODE, TransmiR; PMID 21806958]
18. NANOG (Homeobox protein NANOG) induces transcription of [this gene product] [TransmiR; PMID 25392304]
19. NKX2-5 (Homeobox protein Nkx-2.5) induces transcription of [this gene product] [TransmiR; PMID 19148830]
20. PIM1 (Serine/threonine-protein kinase pim-1) induces transcription of [this gene product] [TransmiR; PMID 23749113]
21. PTEN (Phosphatidylinositol 3,4,5-trisphosphate 3-phosphatase and dual-specificity protein phosphatase PTEN) regulates transcription of [this gene product] [TransmiR; PMID 18460397]
22. RELA (Transcription factor p65) induces transcription of [this gene product] [TransmiR; PMID 20144951]
23. RUNX1 (Runt-related transcription factor 1) represses transcription of [this gene product] [TransmiR; PMID 17589498]
24. SMAD3 (SMAD family member 3) induces transcription of [this gene product] [TransmiR; PMID 24378993]
25. SPI1 (Transcription factor PU.1) represses transcription of [this gene product] [TransmiR; PMID 21897363]
26. SREBF2 (Sterol regulatory element-binding protein 2) induces transcription of [this gene product] [TransmiR; PMID 25550453]
27. STAT3 (Signal transducer and activator of transcription 3) induces transcription of [this gene product] [TransmiR; PMID 19390056]
28. STAT5A (Signal transducer and activator of transcription 5A) induces transcription of [this gene product] [TransmiR; PMID 22389215]
29. TFAP2A (Transcription factor AP-2-alpha) induces transcription of [this gene product] [TransmiR; PMID 24068957]
30. TLX1 (T-cell leukemia homeobox protein 1) induces transcription of [this gene product] [TransmiR; PMID 19148830]
31. TLX3 (T-cell leukemia homeobox protein 3) induces transcription of [this gene product] [TransmiR; PMID 19148830]
32. TP53 (Cellular tumor antigen p53) represses transcription of [this gene product] [TransmiR; PMID 19696742]

Target: hsa-miR-19a-5p
Identifier: MIMAT0004490